Organism: Vesicomyosocius okutanii subsp. Calyptogena okutanii (strain HA)

Member: 2-dehydro-3-deoxyphosphooctonate aldolase, gene kdsA (COSY_0755), UniProt A5CW13, EC 2.5.1.55
  D-arabinose 5-phosphate + phosphoenolpyruvate + H2O = 3-deoxy-alpha-D-manno-2-octulosonate-8-phosphate + phosphate [RHEA:14053]
  Location: Cytoplasm
  Evidence for the pathway: by sequence model
Member: 3-deoxy-manno-octulosonate cytidylyltransferase, gene kdsB (COSY_0766), UniProt A5CVZ7, EC 2.7.7.38
  3-deoxy-alpha-D-manno-oct-2-ulosonate + CTP = CMP-3-deoxy-beta-D-manno-octulosonate + diphosphate [RHEA:23448]
  Location: Cytoplasm
  Evidence for the pathway: by sequence model

Pathway: lipopolysaccharide biosynthesis (bacterial outer membrane biogenesis) in Vesicomyosocius okutanii subsp. Calyptogena okutanii (strain HA).
